Fatty acid biosynthesis in Clostridioides difficile (strain 630) (Peptoclostridium difficile)

Class: Lipid metabolism

Member: Beta-ketoacyl-[acyl-carrier-protein] synthase III, gene fabH (CD630_11790), UniProt Q18B40, EC 2.3.1.180
  malonyl-[ACP] + acetyl-CoA + H(+) = 3-oxobutanoyl-[ACP] + CO2 + CoA [RHEA:12080]
  Location: Cytoplasm
  Evidence for the pathway: by sequence model
